Relations of Homo sapiens ZNF701 in Comparative Toxicogenomics Database, through Pathway Commons
Gene-to-gene relations here were derived automatically, often by joining two papers through a shared chemical. They need not mean that one gene acts on the other.

ZNF701 is affected by CGP 52608 [PMID 28238834]; Lactic Acid [PMID 30851411]; acrylamide [PMID 32763439]; benzo[a]pyrene [PMID 19152381, 27901495]; butanal [PMID 26079696]; cadmium atom [PMID 35301059]; copper(II) sulfate [PMID 19549813]; hydralazine [PMID 17183730]; ozone [PMID 35430440]; potassium chromate [PMID 22714537]; sodium arsenite [PMID 22714537, 34032870]; temozolomide [PMID 31758290]; valproic acid [PMID 17183730].
ZNF701 is in a complex with RORA.